A compound

Properties
Formula: C12H22O11(C6H10O5)n

Name of this compound: Laminarin
KEGG compound C00771
Also called: Laminaran

Cross-references
CAS: 9008-22-4
PubChem: 4033
ChEBI: 6364
NIKKAJI: J578.821H
